Presumed Roles of APRO Family Proteins in Cancer Invasiveness
Presumed Roles of APRO Family Proteins in Cancer Invasiveness. Yuka Ikeda, et al. Cancers (Basel). 2022 Oct;14(19):4931. PMC9564062, F1

Hypothetical schematic image of the relationship among the APRO proteins (APROs), exosomes, immune cells, immune check point PD-L1 on stromal fibroblasts, and the cancer cells’ invasion/metastasis. Indicated molecules are examples. Arrowhead means stimulation, whereas hammerhead represents inhibition. Note that some critical pathways such as inflammation activation and/or cancer cell growth pathway have been omitted for clarity. Abbreviations: APROs—APRO family proteins; miRNAs—microRNAs; MMPs—matrix metalloproteinases; PD-L1—programmed cell-death ligand 1.

Text mining of the figure suggests these Homo sapiens genes: MMP1, MMP2, MMP3, MMP7, MMP8, MMP9, MMP10, MMP11, MMP12, MMP13, MMP14, MMP15, MMP16, MMP17, MMP19, MMP20, MMP21, MMP23B, MMP24, MMP25, MMP26, MMP27, MMP28, CD274, PDCD1, RPL17, NELFCD
